MNXR151108: cystinyl aminopeptidase

Reaction: N-terminal L-alpha-amino-acid residue (MNXM729029) + L-cysteine (MNXM738068) = a peptide with an N-terminal L-cysteine (MNXM743988) + H2O (WATER)
Mass and charge balanced.
Compounds:
- N-terminal L-alpha-amino-acid residue (MNXM729029; chebi:78597), C2H4NO*2, charge 1, SMILES [*]C(=O)[C@H]([*])[NH3+]
- L-cysteine (MNXM738068; chebi:35235), C3H7NO2S, charge 0, SMILES [NH3+][C@@H](CS)C(=O)[O-]
- a peptide with an N-terminal L-cysteine (MNXM743988; metacycM:Peptide-with-N-terminal-Cysteine), C5H9N2O2S*2, charge 1, SMILES [*]C(=O)[C@H]([*])NC(=O)[C@@H]([NH3+])CS
- H2O (WATER; mnx:WATER), H2O, charge 0, SMILES [H]O[H]
EC numbers: 3.4.11.3 (cystinyl aminopeptidase)

The same reaction in each source database:
- MetaCyc 3.4.11.3-RXN: a peptide with an N-terminal L-cysteine + H2O => L-cysteine + a peptide
